Organism: Xanthomonas euvesicatoria pv. vesicatoria (strain 85-10) (Xanthomonas campestris pv. vesicatoria)

Member: Lipoprotein signal peptidase, gene lspA (XCV1291), UniProt Q3BW41, EC 3.4.23.36
  Release of signal peptides from bacterial membrane prolipoproteins. Hydrolyzes -Xaa-Yaa-Zaa-|-(S,diacylglyceryl)Cys-, in which Xaa is hydrophobic (preferably Leu), and Yaa (Ala or Ser) and Zaa (Gly or Ala) have small, neutral side chains.
  Location: Cell inner membrane; Multi-pass membrane protein
  Function: This protein specifically catalyzes the removal of signal peptides from prolipoproteins.
  Evidence for the pathway: by sequence model

Pathway: lipoprotein biosynthesis (signal peptide cleavage) (protein modification) in Xanthomonas euvesicatoria pv. vesicatoria (strain 85-10) (Xanthomonas campestris pv. vesicatoria).
